Caption: Schematic overview of feedback regulation of the MAPK pathway. Several feedback mechanisms are in place to control the MAPK pathway. ERK1/2 phosphorylates many upstream components and induces transcription of regulators such as Sproutys and DUSPs, which help to balance correct signaling strength in a given cell.
Paper: Regulation of Renal Differentiation by Trophic Factors. Kristen Kurtzeborn, et al. Front Physiol. 2018;9:1588. PMC6240607, FIGURE 5
Pathway figure: MAPK pathway
